MNXR206840: reaction in the MetaNetX namespace

Reaction: SCH 57871 Glucuronide [side 1] + H(+) [side 1] + ADP [side 1] + phosphate [side 1] = SCH 57871 Glucuronide [side 2] + ATP [side 1] + H2O [side 1]
Mass and charge balanced. Transport between compartments.
Compounds:
- SCH 57871 Glucuronide (MNXM1560742; vmhM:sch_57871_glc), C30H26F2NO9, charge -1, SMILES O=C(CC[C@H]1C(=O)N(C2=CC=C(F)C=C2)[C@@H]1C1=CC=C(OC2O[C@H](C(=O)[O-])[C@@H](O)[C@H](O)[C@H]2O)C=C1)C1=CC=C(F)C=C1
- H(+) (MNXM1; mnx:PROTON), H, charge 1, SMILES [H+]
- ADP (MNXM40333; chebi:456216), C10H12N5O10P2, charge -3, SMILES NC1=NC=NC2=C1N=CN2[C@@H]1O[C@H](COP(=O)([O-])OP(=O)([O-])[O-])[C@@H](O)[C@H]1O
- phosphate (MNXM9; chebi:43474), HO4P, charge -2, SMILES [H]OP(=O)([O-])[O-]
- ATP (MNXM3; chebi:30616), C10H12N5O13P3, charge -4, SMILES NC1=NC=NC2=C1N=CN2[C@@H]1O[C@H](COP(=O)([O-])OP(=O)([O-])OP(=O)([O-])[O-])[C@@H](O)[C@H]1O
- H2O (WATER; mnx:WATER), H2O, charge 0, SMILES [H]O[H]

The same reaction in each source database:
- VMH SCH_57871_GLCabc: Water [cytosol] + ATP [cytosol] + SCH 57871 Glucuronide [extracellular] => h [cytosol] + ADP [cytosol] + hydrogenphosphate [cytosol] + SCH 57871 Glucuronide [cytosol]
